Organism: Escherichia coli O81 (strain ED1a)

Member: 3-(3-hydroxy-phenyl)propionate/3-hydroxycinnamic acid hydroxylase, gene mhpA (ECED1_0375), UniProt B7MPB4, EC 1.14.13.127
  3-(3-hydroxyphenyl)propanoate + NADH + O2 + H(+) = 3-(2,3-dihydroxyphenyl)propanoate + NAD(+) + H2O [RHEA:24785]
  (2E)-3-(3-hydroxyphenyl)prop-2-enoate + NADH + O2 + H(+) = (2E)-3-(2,3-dihydroxyphenyl)prop-2-enoate + NAD(+) + H2O [RHEA:27846]
  Cofactors: FAD
  Function: Catalyzes the insertion of one atom of molecular oxygen into position 2 of the phenyl ring of 3-(3-hydroxyphenyl)propionate (3-HPP) and hydroxycinnamic acid (3HCI).
  Evidence for the pathway: by sequence model
Member: 2,3-dihydroxyphenylpropionate/2,3-dihydroxicinnamic acid 1,2-dioxygenase, gene mhpB (ECED1_0376), UniProt B7MPB5, EC 1.13.11.16
  3-(2,3-dihydroxyphenyl)propanoate + O2 = (2Z,4E)-2-hydroxy-6-oxonona-2,4-dienedioate + H(+) [RHEA:23840]
  (2E)-3-(2,3-dihydroxyphenyl)prop-2-enoate + O2 = (2Z,4E,7E)-2-hydroxy-6-oxonona-2,4,7-trienedioate + H(+) [RHEA:25054]
  Cofactors: Fe(2+)
  Function: Catalyzes the non-heme iron(II)-dependent oxidative cleavage of 2,3-dihydroxyphenylpropionic acid and 2,3-dihydroxicinnamic acid into 2-hydroxy-6-ketononadienedioate and 2-hydroxy-6-ketononatrienedioate, respectively.
  Evidence for the pathway: by sequence model
Member: 2-hydroxy-6-oxononadienedioate/2-hydroxy-6-oxononatrienedioate hydrolase, gene mhpC (ECED1_0377), UniProt B7MPB6, EC 3.7.1.14
  (2Z,4E)-2-hydroxy-6-oxonona-2,4-dienedioate + H2O = (2Z)-2-hydroxypenta-2,4-dienoate + succinate + H(+) [RHEA:34187]
  (2Z,4E,7E)-2-hydroxy-6-oxonona-2,4,7-trienedioate + H2O = (2Z)-2-hydroxypenta-2,4-dienoate + fumarate + H(+) [RHEA:34191]
  Function: Catalyzes the cleavage of the C5-C6 bond of 2-hydroxy-6-oxononadienedioate and 2-hydroxy-6-oxononatrienedioate, a dienol ring fission product of the bacterial meta-cleavage pathway for degradation of phenylpropionic acid.
  Evidence for the pathway: by sequence model
Member: 2-keto-4-pentenoate hydratase, gene mhpD (ECED1_0378), UniProt B7MPB7, EC 4.2.1.80
  (S)-4-hydroxy-2-oxopentanoate = (2Z)-2-hydroxypenta-2,4-dienoate + H2O [RHEA:22580]
  Cofactors: a divalent metal cation
  Evidence for the pathway: by sequence model
Member: 4-hydroxy-2-oxovalerate aldolase, gene mhpE (ECED1_0380), UniProt B7MPB9, EC 4.1.3.39
  (S)-4-hydroxy-2-oxopentanoate = acetaldehyde + pyruvate [RHEA:22624]
  Evidence for the pathway: by sequence model
Member: Acetaldehyde dehydrogenase, gene mhpF (ECED1_0379), UniProt B7MPB8, EC 1.2.1.10
  acetaldehyde + NAD(+) + CoA = acetyl-CoA + NADH + H(+) [RHEA:23288]
  Evidence for the pathway: by sequence model

Pathway: 3-phenylpropanoate degradation (aromatic compound metabolism) in Escherichia coli O81 (strain ED1a).
